EC 3.4.11.5, prolyl aminopeptidase (SABIO-RK enzyme)
Other names: proline aminopeptidase; Pro-X aminopeptidase; cytosol aminopeptidase V; proline iminopeptidase
Class: Hydrolases > Acting on peptide bonds (peptide hydrolases) > Aminopeptidases

Reactions measured:
- H2O + Peptide <-> L-Proline + Peptide
- H2O + Prolyl-p-nitroanilide <-> 4-Nitroaniline + Proline